Or1o4 (MGI:MGI:2177482)
GO-CAM causal activity model. Organism: Mus musculus.

Annotated activities:
- Or1o4 acts causally upstream of or within sensory perception of smell [PMID 14611657]
- Or1o4 acts causally upstream of or within G protein-coupled receptor signaling pathway [PMID 14611657]
- Or1o4 has olfactory receptor activity [PMID 14611657]
Other statements:
- Or1o4 (located in membrane) [PMID 14611657]